Pathway figure: Identification of WRKY transcription factors involved in regulating the biosynthesis of the anti-cancer drug camptothecin in Ophiorrhiza pumila
Paper: Identification of WRKY transcription factors involved in regulating the biosynthesis of the anti-cancer drug camptothecin in Ophiorrhiza pumila. Can Wang, et al. Hortic Res. 2022;9:uhac099. PMC9250654, F1

Caption: The putative camptothecin biosynthetic pathway in O. pumila. The three dashed arrows indicate that the camptothecin biosynthetic pathway in camptothecin-producing plants is still unknown.
